Selenocysteinyl-tRNA(Sec) biosynthesis in Syntrophomonas wolfei subsp. wolfei (strain DSM 2245B / Goettingen)

Class: Aminoacyl-tRNA biosynthesis

Sub-pathway: L-seryl-tRNA(Sec) from L-serine and tRNA(Sec)
Step 1 of 1: Serine--tRNA ligase, gene serS (Swol_0010), UniProt Q0B0Y5, EC 6.1.1.11
  tRNA(Ser) + L-serine + ATP = L-seryl-tRNA(Ser) + AMP + diphosphate + H(+) [RHEA:12292]
  tRNA(Sec) + L-serine + ATP = L-seryl-tRNA(Sec) + AMP + diphosphate + H(+) [RHEA:42580]
  Location: Cytoplasm
  Evidence for the pathway: by sequence model
